SynGO synapse annotation of Rpl32
Organism: Mus musculus
Type: Gene Ontology causal activity model
Rationale: 14/5/2018 Pim rule: NAS_CPLX_1 rationale: Polyribosomes are present in dendritic spines (PMID:12165474, electron microscopy). RL32 is a generally accepted constituent of the ribosome. No functions of RL32 are known independent from the ribosomal complex. Inference to term 'ribosome (GO:0005840)' part_of 'postsynapse (GO:0098794)' is trivial. C_ref CC: PMID:12165474 (dendritic spine head) P_inf CC: SynGO ID #3166 P_inf CC additional: - Bayes et al.(2012), PMID:23071613, TableS1, prep:psd - Distler et al.(2014), PMID:25211037, Table S1, prep:synapse Complex membership: RL32 protein is a fixed member of the 60S ribosomal subunit complex. - Shown in crystal structure (PMID:28138070, see Fig.1, name: el32) - GO annotations to 'structural constituent of ribosome' (ISO and IEA). Experimental description: "In-depth protein profiling of the postsynaptic density from mouse hippocampus using data-independent acquisition proteomics."
Gene products: Rpl32

Annotated activities:
1. activity of Rpl32 [PMID 25211037]
   occurs in: ribosome (part of postsynapse) [PMID 25211037]